MNXR177379: RXN-9036.c

Reaction: hederagenin (MNXM105510) + UDP-alpha-D-glucose (MNXM1364019) = UDP (MNXM1102128) + Hederagenin-Monoglucosides (MNXM18312)
Not balanced or not checked.
EC numbers: 2.4.1.-

The same reaction in each source database:
- ModelSEED rxn25319 (RXN-9036.c): (3-beta,4-alpha)-3,23-Dihydroxyolean-12-en-28-oic acid + UDP-GLUCOSE = UDP + Hederagenin-Monoglucosides
